Zalutumumab Drug Metabolism (SMP0129019)

Organism: Homo sapiens
Category: Metabolite Pathway / Metabolic

Compounds and other labels in the diagram
Amino acids; Protein